Receptor: MRC2
Organism: Homo sapiens
Protein name: C-type mannose receptor 2

Ligands in cell-cell communication lists:
- PLAU (Urokinase-type plasminogen activator): listed by CellTalkDB, EMBRACE (via LIANA), LRdb, OmniPath ligrecextra, Ramilowski 2015, iTALK; putative; PMID 11413046, 7904248
- CER1 (Cerberus): listed by CellPhoneDB (via LIANA), CellTalkDB, LIANA consensus, NicheNet v2; PMID 32103204
- LGALS9 (Galectin-9): listed by CellPhoneDB (via LIANA), CellTalkDB, LIANA consensus, NicheNet v2; PMID 32103204
- LGALS3 (Galectin-3): listed by NicheNet v1; predicted